glycogen-liver
Metabolism Regulation Maps. Organism: Homo sapiens.

Interactions:
1. GCGR [PLASMA MEMBRANE] + GCG [EXTRACELLULAR SPACE] => GCGR:GCG [PLASMA MEMBRANE]
2. Gbeta:Ggamma:Galphas:GDP [PLASMA MEMBRANE] + GTP [PLASMA MEMBRANE] => GTP:Galphas [PLASMA MEMBRANE] + GDP [PLASMA MEMBRANE] + Gbeta:Ggamma [PLASMA MEMBRANE] (catalysed by GCGR:GCG [PLASMA MEMBRANE])
3. ADCY [PLASMA MEMBRANE] + GTP:Galphas [PLASMA MEMBRANE] => ADCY:Galphas:GTP [PLASMA MEMBRANE]
4. ATP [CYTOPLASM] => cAMP [CYTOPLASM] + PPi [CYTOPLASM] (catalysed by ADCY:Galphas:GTP [PLASMA MEMBRANE])
5. 2xPKA-R:2xPKA-C [PLASMA MEMBRANE] + cAMP [CYTOPLASM] => 2xPKA-C:2xPKA-R:cAMP [PLASMA MEMBRANE]
6. 2xPKA-C:2xPKA-R:cAMP [PLASMA MEMBRANE] => PKA-C [CYTOPLASM] + 2xPKA-R:cAMP [PLASMA MEMBRANE]
7. PHKA2:PHKB:CaM:Ca2+:PHKG2 [CYTOPLASM] => PHKA2 {phosphorylated}:CaM:Ca2+:PHKB {phosphorylated}:PHKG2 [CYTOPLASM] (catalysed by PKA-C [CYTOPLASM])
8. 2xPYGL [CYTOPLASM] => 2xPYGL {phosphorylated} [CYTOPLASM] (catalysed by PHKA2 {phosphorylated}:CaM:Ca2+:PHKB {phosphorylated}:PHKG2 [CYTOPLASM], PHKA2:PHKB:CaM:Ca2+:PHKG2 [CYTOPLASM])
9. glycogen: glucose (N:n+1) [CYTOPLASM] + Pi [CYTOPLASM] => glycogen: glucose (N:n) [CYTOPLASM] + alpha-D-glucose-1P [CYTOPLASM] (catalysed by 2xPYGL {phosphorylated} [CYTOPLASM])
10. 2xPYGL {phosphorylated} [CYTOPLASM] => 2xPYGL [CYTOPLASM] (catalysed by PPP1 [CYTOPLASM])
11. alpha-D-glucose-1P [CYTOPLASM] + UTP [CYTOPLASM] => UDP-D-glucose [CYTOPLASM] + PPi [CYTOPLASM] (catalysed by UGP2 [CYTOPLASM])
12. glycogen: glucose (N:n) [CYTOPLASM] + UDP-D-glucose [CYTOPLASM] => glycogen: glucose (N:n+1) [CYTOPLASM] + UDP [CYTOPLASM] (stimulated by alpha-D-glucose-6P [CYTOPLASM]; catalysed by GYS2 [CYTOPLASM])
13. 2xINSR [PLASMA MEMBRANE] + INS [EXTRACELLULAR SPACE] => 2xINSR {phosphorylated}:INS [PLASMA MEMBRANE]
14. 2xINSR {phosphorylated}:INS [PLASMA MEMBRANE] + IRS1/2 [CYTOPLASM] => IRS1/2 {phosphorylated}:2xINSR {phosphorylated}:INS [PLASMA MEMBRANE]
15. IRS1/2 {phosphorylated}:2xINSR {phosphorylated}:INS [PLASMA MEMBRANE] => IRS1/2 {phosphorylated} [CYTOPLASM] + 2xINSR {phosphorylated}:INS [PLASMA MEMBRANE]
16. PI3K [CYTOPLASM] + IRS1/2 {phosphorylated} [CYTOPLASM] => PI3K:IRS1/2 {phosphorylated} [CYTOPLASM]
17. PI(4,5)P2 [PLASMA MEMBRANE] + ATP [PLASMA MEMBRANE] => PI(3,4,5)P3 [PLASMA MEMBRANE] + ADP [PLASMA MEMBRANE] (catalysed by PI3K:IRS1/2 {phosphorylated} [CYTOPLASM])
18. PDPK1 [CYTOPLASM] + PI(3,4,5)P3 [PLASMA MEMBRANE] => PI(3,4,5)P3:PDPK1 [PLASMA MEMBRANE]
19. AKT2 [CYTOPLASM] + PI(3,4,5)P3 [PLASMA MEMBRANE] => PI(3,4,5)P3:AKT2 [PLASMA MEMBRANE]
20. PI(3,4,5)P3 [PLASMA MEMBRANE] => Pi [PLASMA MEMBRANE] + PI(4,5)P2 [PLASMA MEMBRANE] (catalysed by PTEN [PLASMA MEMBRANE])
21. PI(3,4,5)P3 [PLASMA MEMBRANE] => PI(3,4)P2 [PLASMA MEMBRANE] + Pi [PLASMA MEMBRANE] (catalysed by SHIP2 [PLASMA MEMBRANE])
22. PI(3,4,5)P3:AKT2 [PLASMA MEMBRANE] => PI(3,4,5)P3:AKT2 {phosphorylated} [PLASMA MEMBRANE] (catalysed by PI(3,4,5)P3:PDPK1 [PLASMA MEMBRANE])
23. GSK3B [CYTOPLASM] => GSK3B {phosphorylated} [CYTOPLASM] (catalysed by PI(3,4,5)P3:AKT2 {phosphorylated} [PLASMA MEMBRANE])
24. GYS2 [CYTOPLASM] => GYS2 {phosphorylated} [CYTOPLASM] (catalysed by GSK3B [CYTOPLASM])
25. GYS2 {phosphorylated} [CYTOPLASM] => GYS2 [CYTOPLASM] (catalysed by PPP1 [CYTOPLASM])
26. PHKA2:CaM:PHKB:PHKG2 [CYTOPLASM] + Ca2+ [CYTOPLASM] => PHKA2:PHKB:CaM:Ca2+:PHKG2 [CYTOPLASM]

Genes: PHKA2, CALM1, CALM2, CALM3, PHKB, PHKG2, PIK3CA, PIK3CB, PIK3R1, PIK3R2, PIK3R3, IRS1, IRS2, INSR, INS, PDPK1, AKT2, GCGR, GCG, GNB1, GNB2, GNB3, GNB4, GNG2, GNG3, GNG4, GNG5, GNG7, GNG8, GNG10, GNG11, GNG12, GNG13, GNAS, ADCY1, ADCY2, ADCY3, ADCY4, ADCY5, ADCY6, ADCY7, ADCY8, ADCY9, PRKAR1A, PRKAR1B, PRKAR2A, PRKAR2B, PRKACA, PRKACB, PRKACG, PYGL, GYS2, PPP1CA, PPP1CB, PPP1CC, UGP2, GSK3B, PTEN, INPPL1

Small molecules and drugs: Ca2+, PI(3,4,5)P3, GDP, GTP, cAMP, glycogen: glucose (N:n), glycogen: glucose (N:n+1), alpha-D-glucose-1P, UDP-D-glucose, UTP, PPi, ATP, alpha-D-glucose-6P, Pi, UDP, PI(4,5)P2, ADP, PI(3,4)P2